Class: enzyme

Ligands:
- I-C11 (inhibitor, inhibition; pKi 5.5; human; PMID 18056643)
- I-C11 (inhibitor, inhibition; pIC50 5.3; human; PMID 18056643)
- NC1 (inhibitor, inhibition, selective; pKi 5.4; human; PMID 30979725)
- compound 8a [PMID: 23713581] (inhibitor, inhibition; pIC50 6.8; human; PMID 23713581)

Target: protein tyrosine phosphatase non-receptor type 22
Family: Protein tyrosine phosphatases non-receptor type (PTPN)
Genes: human PTPN22; mouse Ptpn22; rat Ptpn22